Type: protein
Organism: Homo sapiens

Curated causal relations that act on it:
RPS6KA1 (Ribosomal protein S6 kinase alpha-1) down-regulates the activity of [this protein] by phosphorylation at Ser202 (TDAVRTLsNAEDYLD).
  Evidence (PMID 21501342; Homo sapiens, HeLa cell; done): SH3P2 was phosphorylated on Ser(202) by ribosomal S6 kinase (RSK) in an ERK pathway-dependent manner, and such phosphorylation inhibited the ability of SH3P2 to suppress cell motility.

Regulated entity: OSTF1
Identifier: Q92882
Protein name: Osteoclast-stimulating factor 1